10-methyl-3-oxo-undecanoyl-ACP (cpd11558) in ModelSEED biochemistry

formula C23H41N2O9PRS, charge -1, mass 553.0

Formed in:
- Malonyl-acyl-carrierprotein- + 8-methyl-nonanoyl-ACP <=> CO2 + ACP + 10-methyl-3-oxo-undecanoyl-ACP (rxn05421, EC 2.3.1.0)
Consumed in:
- NADPH + H+ + 10-methyl-3-oxo-undecanoyl-ACP <=> NADP + 10-methyl-3-hydroxy-undecanoyl-ACP (rxn05422, EC 1.1.1.0)